Exon definition during the earliest stages of spliceosome assembly

Organism: Plasmodium falciparum 3D7
Source: Malaria Parasite Metabolic Pathways (MPMP)

Category: Genetic Information Processing > Transcription- Biogenesis of RNA

Proteins in the map:
- U1: PF3D7_0218500 (small nuclear ribonucleoprotein Sm D2, putative); PF3D7_0812700 (U1 small nuclear ribonucleoprotein c, putative); PF3D7_0822300 (small nuclear ribonucleoprotein G, putative); PF3D7_0935000 (U2 small nuclear ribonucleoprotein B'', putative); PF3D7_1126900 (small nuclear ribonucleoprotein F, putative); PF3D7_1243100 (zinc finger protein, putative); PF3D7_1306900 (U1 small nuclear ribonucleoprotein A, putative); PF3D7_1367100 (U1 small nuclear ribonucleoprotein 70 kda homolog, putative); PF3D7_1402400 (zinc finger protein, putative)
- U2: PF3D7_0319500 (RNA-binding protein, putative); PF3D7_0728900 (RNA-binding protein, putative); PF3D7_0935000 (U2 small nuclear ribonucleoprotein B'', putative); PF3D7_1369700 (U2 small nuclear ribonucleoprotein A', putative)
- U4/U6.U5: PF3D7_0520300 (U6 snRNA-associated Sm-like protein LSm2, putative); PF3D7_0818000 (U4/U6.U5 small nuclear ribonucleoprotein, putative); PF3D7_0822300 (small nuclear ribonucleoprotein G, putative); PF3D7_0822800 (U5 small nuclear ribonucleoprotein 40 kda protein, putative); PF3D7_1003800 (U5 small nuclear ribonucleoprotein component, putative); PF3D7_1110200 (pre-mRNA-processing factor 6, putative); PF3D7_1309300 (U4/U6 small nuclear ribonucleoprotein PRP3, putative); PF3D7_1343900 (U4/U6 small nuclear ribonucleoprotein PRP4, putative)
